Signaling without Wnt (Mammal) ( Mammalian Wnt signaling pathway Diagram )

Organism: Homo sapiens
Source: INOH (Pathway Commons 12) P240

References, PMID: 15473860

Child pathways:
- Beta catenin degradation signaling (Mammal) ( Mammalian Wnt signaling pathway Diagram )

Steps in order:

1. Binding
Reaction: Groucho + TCF -> Groucho:TCF
Takes place in: nucleus
Where:
  Groucho: any of TLE4, TLE3, TLE2, TLE1
  TCF: any of TCF7, LEF1, TCF7L2, TCF7L1
  Groucho:TCF = complex of Groucho, TCF
References, PMID: 15473860
Next: step 2

2. Binding
Reaction: Wnt target gene {form 2} + Groucho:TCF -> Groucho:TCF and DNA
Takes place in: nucleus
Where:
  Wnt target gene {form 2} = complex of regulatory region of Wnt target gene (IGS_0000036), coding region of Wnt target gene (IMR_0001980)
  Groucho:TCF and DNA = complex of Groucho:TCF, Wnt target gene {form 2}
References, PMID: 15473860

Genes (sub-pathways included) (19): APC, AXIN1, AXIN2, BTRC, CTNNB1, CUL1, GSK3B, IGS_0000036, IMR_0000971, IMR_0001980, LEF1, SKP1, TCF7, TCF7L1, TCF7L2, TLE1, TLE2, TLE3, TLE4